Pathway: molybdopterin biosynthesis
Organism: Geobacillus kaustophilus (strain HTA426)

Class: Cofactor biosynthesis

Member: Cyclic pyranopterin monophosphate synthase, gene moaC (GK0241), UniProt Q5L3F4, EC 4.6.1.17
  (8S)-3',8-cyclo-7,8-dihydroguanosine 5'-triphosphate = cyclic pyranopterin phosphate + diphosphate [RHEA:49580]
  Evidence for the pathway: by sequence model
